Compound: (3S,6S)-6-Isopropenyl-3-methyl-2-oxo-oxepanone
KEGG compound C11418

## Properties
- Formula: C10H16O2
- Exact mass: 168.1150
- Mol weight: 168.23

## Reactions
- (1S,4S)-Dihydrocarvone + NADPH + Oxygen + H+ <=> (3S,6S)-6-Isopropenyl-3-methyl-2-oxo-oxepanone + NADP+ + H2O (R06389, EC 1.14.13.105)
- (3S,6S)-6-Isopropenyl-3-methyl-2-oxo-oxepanone + H2O <=> (5S)-6-Hydroxy-5-isopropenyl-2-methylhexanoate (R06393, EC 3.1.1.83)

## Pathways
- Limonene and pinene degradation (map00903)

## Cross-references
- PubChem: 13592
- ChEBI: 64232
- J-GLOBAL: J2.774.367F
